Cefbuperazone
KEGG drug group DG00568

Class:
  Antibacterial
  DG01710  beta-Lactam antibiotic
  DG01714  Cephalosporin skeleton group
  DG01488  Cephem
  DG01775  Second-generation cephalosporin

Members:
  D03423  Cefbuperazone (USAN/INN)
  D01736  Cefbuperazone sodium (JP18)

Comment:
  ATC code: J01DC13
